sinefungin
Homo sapiens, Comparative Toxicogenomics Database, MeSH C006235

Sinefungin results in decreased activity of protein:
- DNMT1 (PMID 23671287)

Effects on cell and tissue processes:
- [Benzoates analog results in increased susceptibility to sinefungin] which results in increased negative regulation of cell population proliferation, in Myeloid Cells, Cell Line, Tumor (PMID 29472718)
